Organism: Bacteroides fragilis (strain ATCC 25285 / DSM 2151 / CCUG 4856 / JCM 11019 / LMG 10263 / NCTC 9343 / Onslow / VPI 2553 / EN-2)

Member: D-alanine--D-alanine ligase, gene ddl (BF0435), UniProt Q5LI31, EC 6.3.2.4
  2 D-alanine + ATP = D-alanyl-D-alanine + ADP + phosphate + H(+) [RHEA:11224]
  Cofactors: Mg(2+), Mn(2+)
  Location: Cytoplasm
  Evidence for the pathway: by sequence model
Member: Phospho-N-acetylmuramoyl-pentapeptide-transferase, gene mraY (BF0257), UniProt Q5LIJ4, EC 2.7.8.13
  UDP-N-acetyl-alpha-D-muramoyl-L-alanyl-gamma-D-glutamyl-meso-2,6-diaminopimeloyl-D-alanyl-D-alanine + di-trans,octa-cis-undecaprenyl phosphate = di-trans,octa-cis-undecaprenyl diphospho-N-acetyl-alpha-D-muramoyl-L-alanyl-D-glutamyl-meso-2,6-diaminopimeloyl-D-alanyl-D-alanine + UMP [RHEA:28386]
  Cofactors: Mg(2+)
  Location: Cell inner membrane; Multi-pass membrane protein
  Function: Catalyzes the initial step of the lipid cycle reactions in the biosynthesis of the cell wall peptidoglycan: transfers peptidoglycan precursor phospho-MurNAc-pentapeptide from UDP-MurNAc-pentapeptide onto the lipid carrier undecaprenyl phosphate, yielding undecaprenyl-pyrophosphoryl-MurNAc-pentapeptide, known as lipid I.
  Evidence for the pathway: by sequence model
Member: Biosynthetic peptidoglycan transglycosylase, gene mtgA (BF1958), UniProt Q3V7G2, EC 2.4.99.28
  [GlcNAc-(1->4)-Mur2Ac(oyl-L-Ala-gamma-D-Glu-L-Lys-D-Ala-D-Ala)](n)-di-trans,octa-cis-undecaprenyl diphosphate + beta-D-GlcNAc-(1->4)-Mur2Ac(oyl-L-Ala-gamma-D-Glu-L-Lys-D-Ala-D-Ala)-di-trans,octa-cis-undecaprenyl diphosphate = [GlcNAc-(1->4)-Mur2Ac(oyl-L-Ala-gamma-D-Glu-L-Lys-D-Ala-D-Ala)](n+1)-di-trans,octa-cis-undecaprenyl diphosphate + di-trans,octa-cis-undecaprenyl diphosphate + H(+) [RHEA:23708]
  Location: Cell inner membrane; Single-pass membrane protein
  Evidence for the pathway: by sequence model
Member: UDP-N-acetylglucosamine 1-carboxyvinyltransferase, gene murA (BF3495), UniProt Q5L9P3, EC 2.5.1.7
  phosphoenolpyruvate + UDP-N-acetyl-alpha-D-glucosamine = UDP-N-acetyl-3-O-(1-carboxyvinyl)-alpha-D-glucosamine + phosphate [RHEA:18681]
  Location: Cytoplasm
  Function: Cell wall formation. Adds enolpyruvyl to UDP-N-acetylglucosamine.
  Evidence for the pathway: by sequence model
Member: UDP-N-acetylenolpyruvoylglucosamine reductase, gene murB (BF2861), UniProt Q5LBG5, EC 1.3.1.98
  UDP-N-acetyl-alpha-D-muramate + NADP(+) = UDP-N-acetyl-3-O-(1-carboxyvinyl)-alpha-D-glucosamine + NADPH + H(+) [RHEA:12248]
  Cofactors: FAD
  Location: Cytoplasm
  Function: Cell wall formation.
  Evidence for the pathway: by sequence model
Member: UDP-N-acetylmuramoylalanine--D-glutamate ligase, gene murD (BF0256), UniProt Q5LIJ5, EC 6.3.2.9
  UDP-N-acetyl-alpha-D-muramoyl-L-alanine + D-glutamate + ATP = UDP-N-acetyl-alpha-D-muramoyl-L-alanyl-D-glutamate + ADP + phosphate + H(+) [RHEA:16429]
  Location: Cytoplasm
  Function: Cell wall formation. Catalyzes the addition of glutamate to the nucleotide precursor UDP-N-acetylmuramoyl-L-alanine (UMA).
  Evidence for the pathway: by sequence model
Member: UDP-N-acetylmuramoyl-L-alanyl-D-glutamate--2,6-diaminopimelate ligase, gene murE (BF0258), UniProt Q5LIJ3, EC 6.3.2.13
  UDP-N-acetyl-alpha-D-muramoyl-L-alanyl-D-glutamate + meso-2,6-diaminopimelate + ATP = UDP-N-acetyl-alpha-D-muramoyl-L-alanyl-gamma-D-glutamyl-meso-2,6-diaminopimelate + ADP + phosphate + H(+) [RHEA:23676]
  Cofactors: Mg(2+)
  Location: Cytoplasm
  Function: Catalyzes the addition of meso-diaminopimelic acid to the nucleotide precursor UDP-N-acetylmuramoyl-L-alanyl-D-glutamate (UMAG) in the biosynthesis of bacterial cell-wall peptidoglycan.
  Evidence for the pathway: by sequence model
Member: UDP-N-acetylglucosamine--N-acetylmuramyl-(pentapeptide) pyrophosphoryl-undecaprenol N-acetylglucosamine transferase, gene murG (BF0254), UniProt Q5LIJ7, EC 2.4.1.227
  di-trans,octa-cis-undecaprenyl diphospho-N-acetyl-alpha-D-muramoyl-L-alanyl-D-glutamyl-meso-2,6-diaminopimeloyl-D-alanyl-D-alanine + UDP-N-acetyl-alpha-D-glucosamine = di-trans,octa-cis-undecaprenyl diphospho-[N-acetyl-alpha-D-glucosaminyl-(1->4)]-N-acetyl-alpha-D-muramoyl-L-alanyl-D-glutamyl-meso-2,6-diaminopimeloyl-D-alanyl-D-alanine + UDP + H(+) [RHEA:31227]
  Location: Cell inner membrane; Peripheral membrane protein; Cytoplasmic side
  Function: Cell wall formation. Catalyzes the transfer of a GlcNAc subunit on undecaprenyl-pyrophosphoryl-MurNAc-pentapeptide (lipid intermediate I) to form undecaprenyl-pyrophosphoryl-MurNAc-(pentapeptide)GlcNAc (lipid intermediate II).
  Evidence for the pathway: by sequence model

Pathway: peptidoglycan biosynthesis (cell wall biogenesis) in Bacteroides fragilis (strain ATCC 25285 / DSM 2151 / CCUG 4856 / JCM 11019 / LMG 10263 / NCTC 9343 / Onslow / VPI 2553 / EN-2).
